# multicomponent Na+:H+ antiporter subunit D
KEGG ortholog K05568
Symbol: mnhD, mrpD

Functional classification:
KEGG Orthology (KO) > Brite Hierarchies > Protein families: signaling and cellular processes > Transporters
Transporters > Other transporters > Electrochemical potential-driven transporters

Genes in model organisms:
Bacillus subtilis subsp. subtilis 168: mrpD
Synechocystis sp. PCC 6803: ndhD, ndhF

Cross-references:
COG: COG0651
TC: 2.A.63.1 2.A.63.2

References:
Hiramatsu T et al. A putative multisubunit Na+/H+ antiporter from Staphylococcus aureus. J Bacteriol 180:6642-8 (1998) PMID:9852009
Swartz TH et al. The Mrp system: a giant among monovalent cation/proton antiporters? Extremophiles 9:345-54 (2005) doi:10.1007/s00792-005-0451-6
Fukaya F et al. An Mrp-like cluster in the halotolerant cyanobacterium Aphanothece halophytica functions as a Na+/H+ antiporter. Appl Environ Microbiol 75:6626-9 (2009) doi:10.1128/AEM.01387-09
